Caption: Schematic representation demonstrating the role of l-arginine availability and transport in the modulation of host immune response and Leishmania survival inside macrophages. The model illustrates that the fate of Leishmania parasites inside macrophages depend on the availability of extracellular l-arginine and activation status of macrophages. If l-arginine is available, it is taken up from the external medium by cationic amino acid transporters (CAT-2) and metabolized by arginase and other polyamine biosynthetic and thiol metabolic pathway enzymes, such as ornithine decarboxylase (ODC), spermidine synthase (SpdS), spermine synthase (Sps) to produce l-ornithine, putrescine, spermidine, and spermine. Leishmania acquires either arginine or polyamines by the transporters present on the membrane of the parasitophorous vacuole which promotes amastigote proliferation and cell growth. Simultaneously, l-arginine can also be utilized by inducible nitric oxide synthase (iNOS) to produce nitric oxide (NO) that would kill Leishmania parasites. Leishmania infection modulate the host to downregulate this pathway for their survival.
Paper: l-Arginine Uptake by Cationic Amino Acid Transporter Promotes Intra-Macrophage Survival of Leishmania donovani by Enhancing Arginase-Mediated Polyamine Synthesis. Abhishek Mandal, et al. Front Immunol. 2017;8:839. PMC5526900, F13
Pathway figure: Schematic representation demonstrating the role of l-arginine availability and transport in the modulation of host immune response and Leishmania survival inside macrophages
